Flavonol-glucosyl-glucosides (cpd27084) in ModelSEED biochemistry

formula C27H21O13R9, charge 0; SMILES *c1c(*)c(*)c(-c2oc3c(*)c(*)c(*)c(*)c3c(=O)c2O[C@@H]2O[C@H](CO)[C@@H](O)[C@H](O)[C@H]2O[C@@H]2O[C@H](CO)[C@@H](O)[C@H](O)[C@H]2O)c(*)c1*

Synonyms: a flavonol 3-O beta-D-glucosyl-(1->2)-beta-D-glucoside; a flavonol 3-O-beta-D-glucosyl-(1->2)-beta-D-glucoside; flavonol 3-O-beta-D-glucosyl-(1->2)-beta-D-glucosides

MetaCyc Flavonol-glucosyl-glucosides; ChEBI 52142

Formed in:
- Flavonol-3-O-B-D-Glucosides + UDP-GLUCOSE <=> UDP + H+ + Flavonol-glucosyl-glucosides (rxn17584, EC 2.4.1.239)
- UDP-glucose + Flavonol-3-O-B-D-Glucosides <=> UDP + H+ + Flavonol-glucosyl-glucosides (rxn42188, EC 2.4.1.239)
Consumed in:
- Flavonol-glucosyl-glucosides + UDP-GLUCOSE <=> UDP + H+ + Flavonol-glucosyl-glucosyl-glucosides (rxn17586, EC 2.4.1.240)
- UDP-glucose + Flavonol-glucosyl-glucosides <=> UDP + H+ + Flavonol-glucosyl-glucosyl-glucosides (rxn45472)